Pathway figure: Heatmap of DEGs involved in the JA synthesis pathway
Paper: Integrated metabolomics and transcriptomics analysis reveals the potential mechanism by which Methyl jasmonate enhances the pungent flavor of soilless-cultivated Chinese chives (Allium tuberosum). Cheng Wang, et al. BMC Plant Biol. 2025;25(NA). PMC11931784, F8
Text mining of the figure suggests these Homo sapiens genes: LOX, HCK, MYC

Caption: Heatmap of DEGs involved in the JA synthesis pathway. Blue represents high expression and red indicates low expression
